A drug

[Properties]
- Component: Phenol, Thymol, dl-Menthol

[Efficacy]
- Analgesic, Disinfectant (dental)

Name of this drug: Phenol, thymol and dl-menthol
KEGG drug D04850
Also called: Phenol with thymol (TN)

[Cross-references]
- PubChem: 17398195
